Ortholog: transposase
KEGG ortholog K07486

[Genes in model organisms]
  Mycobacterium tuberculosis H37Rv: Rv0797, Rv2177c, Rv2424c, Rv3327
  Pseudomonas aeruginosa PAO1: PA0445, PA2319, PA2690, PA3434, PA3993, PA4797
